Organism: Homo sapiens
Source: CollecTRI2
Regulator class: other regulator or complex
Content: signed links from curated resources and from text mining of abstracts (ExTRI2); counts in brackets are statements of an increase or a decrease

Activated targets (2):
- ID1 (inhibitor of DNA binding 1): GOA; PMID 26598555
- CLDN5 (claudin 5): Pavlidis2021; PMID 18604199

Regulator: CDH5 (cadherin 5)
